Organism: Homo sapiens
Source: HGNC, mainclass

Members (3):
SLC46A1, SLC46A2, SLC46A3

Category: Solute carrier family 46